Organism: Arabidopsis thaliana
Source: PlantGSEA

Genes (91):
- AT5G64640 (Plant invertase/pectin methylesterase inhibitor superfamily)
- STZ (salt tolerance zinc finger)
- GBF2 (G-box binding factor 2)
- PAR1 (phy rapidly regulated 1)
- AGL44 (AGAMOUS-like 44)
- XTH15 (xyloglucan endotransglucosylase/hydrolase 15)
- AT1G72500 (inter alpha-trypsin inhibitor, heavy chain-like protein)
- PYL2 (PYR1-like 2)
- RL2 (Root hair defective 3 GTP-binding protein (RHD3))
- GRF1 (general regulatory factor 1)
- PLAT2 (Lipase/lipooxygenase, PLAT/LH2 family protein)
- EXO (Phosphate-responsive 1 family protein)
- ABCG22 (ABC-2 type transporter family protein)
- AT3G07450 (Bifunctional inhibitor/lipid-transfer protein/seed storage 2S albumin superfamily protein)
- AT4G19240 (uncharacterized protein)
- FLP (Duplicated homeodomain-like superfamily protein)
- MEE3 (Homeodomain-like superfamily protein)
- SHP1 (K-box region and MADS-box transcription factor family protein)
- ARF2 (auxin response factor 2)
- ZFP8 (zinc finger protein 8)
- GA20OX1 (2-oxoglutarate (2OG) and Fe(II)-dependent oxygenase superfamily protein)
- AT1G19330 (histone deacetylase complex subunit)
- AT3G16650 (Transducin/WD40 repeat-like superfamily protein)
- RWA1 (O-acetyltransferase family protein)
- AT1G11730 (Galactosyltransferase family protein)
- AT4G30490 (AFG1-like ATPase family protein)
- AILP1 (aluminum induced protein with YGL and LRDR motifs)
- AT1G50290 (uncharacterized protein)
- AT1G34750 (Protein phosphatase 2C family protein)
- AT5G49120 (DUF581 family protein, putative (DUF581))
- ZFP7 (zinc finger protein 7)
- SARD1 (Calmodulin binding protein-like protein)
- AT4G17670 (senescence-associated family protein (DUF581))
- AT2G40130 (Double Clp-N motif-containing P-loop nucleoside triphosphate hydrolases superfamily protein)
- TCP9 (TCP family transcription factor)
- SYP121 (syntaxin of plants 121)
- RAV1 (uncharacterized protein)
- WRKY22 (WRKY family transcription factor)
- AT5G24710 (Transducin/WD40 repeat-like superfamily protein)
- AT4G16770 (2-oxoglutarate (2OG) and Fe(II)-dependent oxygenase superfamily protein)
- AT1G29270 (transcription factor bHLH35-like protein)
- AT4G04630 (senescence regulator (Protein of unknown function, DUF584))
- SHV3 (PLC-like phosphodiesterase family protein)
- SHP2 (K-box region and MADS-box transcription factor family protein)
- AT2G43620 (Chitinase family protein)
- BBX29 (B-box type zinc finger family protein)
- AT2G41990 (late embryogenesis abundant protein)
- TOE3 (target of early activation tagged (EAT) 3)
- RIC7 (PAK-box/P21-Rho-binding family protein)
- SZF1 (salt-inducible zinc finger 1)
- PDCB4 (plasmodesmata callose-binding protein 4)
- JMT (jasmonic acid carboxyl methyltransferase)
- HEC1 (basic helix-loop-helix (bHLH) DNA-binding superfamily protein)
- AT4G16490 (ARM repeat superfamily protein)
- AT2G15320 (Leucine-rich repeat (LRR) family protein)
- ANL2 (Homeobox-leucine zipper family protein / lipid-binding START domain-containing protein)
- RGL1 (RGA-like 1)
- AT3G12320 (uncharacterized protein)
- CYS2 (PHYTOCYSTATIN 2)
- ARF11 (auxin response factor 11)
- OZF2 (Zinc finger C-x8-C-x5-C-x3-H type family protein)
- TPPD (Haloacid dehalogenase-like hydrolase (HAD) superfamily protein)
- BXL1 (beta-xylosidase 1)
- CLE27 (CLAVATA3/ESR-RELATED 27)
- DREB1A (dehydration response element B1A)
- RAP2.7 (uncharacterized protein)
- RLP29 (receptor like protein 29)
- AT1G49230 (RING/U-box superfamily protein)
- AT1G02070 (zinc ion-binding protein)
- AT2G35820 (ureidoglycolate hydrolase)
- AT5G64870 (SPFH/Band 7/PHB domain-containing membrane-associated protein family)
- CER1 (Fatty acid hydroxylase superfamily)
- AT5G58900 (Homeodomain-like transcriptional regulator)
- AGL20 (AGAMOUS-like 20)
- AT5G64220 (Calmodulin-binding transcription activator protein with CG-1 and Ankyrin domain)
- AT3G27770 (plant/protein)
- AT2G40435 (transcription factor SCREAM-like protein)
- DAN1 (Alba DNA/RNA-binding protein)
- AT1G11050 (Protein kinase superfamily protein)
- REF4 (reduced epidermal fluorescence 4)
- AT5G43680 (uncharacterized protein)
- PUM23 (pumilio 23)
- AT2G38970 (Zinc finger (C3HC4-type RING finger) family protein)
- PUM9 (pumilio 9)
- NF-YA2 (nuclear factor Y, subunit A2)
- TAA1 (uncharacterized protein)
- AT1G03710 (Cystatin/monellin superfamily protein)
- AT3G19370 (filament-like protein (DUF869))
- AT5G07030 (Eukaryotic aspartyl protease family protein)
- PIN1 (Auxin efflux carrier family protein)
- AG (K-box region and MADS-box transcription factor family protein)

Set: YANT_2-6_BOUND-FDR_UP
Up in 2-6, bound (by fdr) (Table S3 PubmedID:20675573)
Collection: Literature
